Regulated entity: MAP3K4
Type: protein
Organism: Homo sapiens
Identifier: Q9Y6R4
Protein name: Mitogen-activated protein kinase kinase kinase 4

Curated causal relations that act on it:
- MAP3K7 (Mitogen-activated protein kinase kinase kinase 7) up-regulates the activity of MAP3K4 (indirect).
  Evidence (PMID 9890973; Homo sapiens): These results indicate that hgk, a novel activator of the jnk pathway, may function through tak1, and that the hgk --> tak1 --> mkk4, mkk7 --> jnk kinase cascade may mediate the TNF-alphalpha signaling pathway.
- UV stress (stimulus) up-regulates MAP3K4 (indirect).
  Evidence (PMID 9305639; Homo sapiens): Overexpression of a dominant-negative MTK1 mutant [MTK1(K/R)] strongly inhibited the activation of the p38 pathway by environmental stresses (osmotic shock, UV and anisomycin)[]These results indicate that MTK1 is a major mediator of environmental stresses that activate the p38 MAPK pathway
- AXIN1 (Axin-1) up-regulates MAP3K4 by binding.
  Evidence (PMID 12878610; Homo sapiens, HEK-293 cell): Mekk4, also binds to axin in vivo and mediates axin-induced jnk activation.
- MAP3K4 (Mitogen-activated protein kinase kinase kinase 4) up-regulates the activity of MAP3K4 by phosphorylation at Thr1494 (KLKNNAQtMPGEVNS).
  Evidence (PMID 17242196; Homo sapiens): Gadd45 binding also induced mtk1 dimerization via a dimerization domain containing a coiled-coil motif, which is essential for the trans autophosphorylation of mtk1 at thr-1493 in the kinase activation loop.
- GSK3B (Glycogen synthase kinase-3 beta) down-regulates MAP3K4 by binding.
  Evidence (PMID 17726008; Homo sapiens): Gsk3beta binding to mekk4 blocks mekk4 dimerization that is required for mekk4 activation, effectively inhibiting mekk4 stimulation of the jnk and p38 mapk pathways